# AgaR regulon

Organism: Streptococcus pneumoniae TIGR4
Source: RegPrecise 3
Regulator type: Transcription factor
Regulation mode: repressor
Size: 6 genes in 2 operons
Method: comparative genomics reconstruction; positions are relative to the first gene's start codon

Regulated operons:
- agaR. Site: TTTGTTGTTATATTAATTAT at -312 (score 5.6). Genes: agaR (SP_0058): N-acetylgalactosamine utilization transcriptional regulator AgaR, GntR family.
- bgaC-gadV-gadW-gadE-gadF. Site: ATAATTAATATAACAACAAA at -56 (score 5.6). Genes: bgaC (SP_0060): Beta-galactosidase (EC 3.2.1.23); gadV (SP_0061): Predicted galactosamine disaccharide-specific PTS system, IIB component (EC 2.7.1.69); gadW (SP_0062): Predicted galactosamine disaccharide-specific PTS system, IIC component (EC 2.7.1.69); gadE (SP_0063): Predicted galactosamine disaccharide-specific PTS system, IID component (EC 2.7.1.69); gadF (SP_0064): Predicted galactosamine disaccharide-specific PTS system, IIA component (EC 2.7.1.69).

Biological process: N-acetylgalactosamine utilization
Effector: N-acetylgalactosamine
Regulator family: GntR/Others
Regulator locus tag: SP_0058
Regulog: AgaR - Streptococcaceae
